Clstn2 (MGI:MGI:1929897)
GO-CAM causal activity model. Organism: Mus musculus.

Other statements:
- Clstn2 (located in cell surface) [direct assay: PMID 24613359]
- Clstn2 (located in postsynaptic density) [direct assay: PMID 24613359]
- Clstn2 (located in postsynaptic membrane) [direct assay: PMID 12498782]